PRKD1, protein kinase D1 (Homo sapiens)

Lipid-related gene in the LIPID MAPS Proteome Database (LMP000570). Gene ID 5587. UniProt Q15139.

Synonyms: PKC-MU; PKCM; PKD; PRKCM
Alternate names: serine/threonine-protein kinase D1; nPKC-D1; nPKC-mu; protein kinase D; protein kinase C, mu; protein kinase C mu type
Map Location: 14q11
EC Number: 2.7.11.13
Summary: PRKD1 is a serine/threonine kinase that regulates a variety of cellular functions, including membrane receptor signaling, transport at the Golgi, protection from oxidative stress at the mitochondria, gene transcription, and regulation of cell shape, motility, and adhesion (summary by Eiseler et al., 2009 [PubMed 19329994]).[supplied by OMIM, Nov 2010]
Catalytic Activity: ATP + a protein = ADP + a phosphoprotein.
Cofactor: Name=Mg(2+); Xref=ChEBI
Enzyme Regulation: Activated by DAG and phorbol esters. Phorbol- ester/DAG-type domain 1 binds DAG with high affinity and appears to play the dominant role in mediating translocation to the cell membrane and trans-Golgi network. Phorbol-ester/DAG-type domain 2 binds phorbol ester with higher affinity. Autophosphorylation of Ser-742 and phosphorylation of Ser-738 by PKC relieves auto- inhibition by the PH domain. Phosphorylation on Tyr-463 by the SRC-ABL1 pathway in response to oxidative stress, is also required for activation. Activated by DAPK1 under oxidative stress. {ECO
Function: Serine/threonine-protein kinase that converts transient diacylglycerol (DAG) signals into prolonged physiological effects downstream of PKC, and is involved in the regulation of MAPK8/JNK1 and Ras signaling, Golgi membrane integrity and trafficking, cell survival through NF-kappa-B activation, cell migration, cell differentiation by mediating HDAC7 nuclear export, cell proliferation via MAPK1/3 (ERK1/2) signaling, and plays a role in cardiac hypertrophy, VEGFA-induced angiogenesis, genotoxic-induced apoptosis and flagellin-stimulated inflammatory response. Phosphorylates the epidermal growth factor receptor (EGFR) on dual threonine residues, which leads to the suppression of epidermal growth factor (EGF)-induced MAPK8/JNK1 activation and subsequent JUN phosphorylation. Phosphorylates RIN1, inducing RIN1 binding to 14-3-3 proteins YWHAB, YWHAE and YWHAZ and increased competition with RAF1 for binding to GTP-bound form of Ras proteins (NRAS, HRAS and KRAS). Acts downstream of the heterotrimeric G-protein beta/gamma-subunit complex to maintain the structural integrity of the Golgi membranes, and is required for protein transport along the secretory pathway. In the trans-Golgi network (TGN), regulates the fission of transport vesicles that are on their way to the plasma membrane. May act by activating the lipid kinase phosphatidylinositol 4-kinase beta (PI4KB) at the TGN for the local synthesis of phosphorylated inositol lipids, which induces a sequential production of DAG, phosphatidic acid (PA) and lyso-PA (LPA) that are necessary for membrane fission and generation of specific transport carriers to the cell surface. Under oxidative stress, is phosphorylated at Tyr-463 via SRC-ABL1 and contributes to cell survival by activating IKK complex and subsequent nuclear translocation and activation of NFKB1. Involved in cell migration by regulating integrin alpha-5/beta-3 recycling and promoting its recruitment in newly forming focal adhesion. In osteoblast differentiation, mediates the bone morphogenic protein 2 (BMP2)- induced nuclear export of HDAC7, which results in the inhibition of HDAC7 transcriptional repression of RUNX2. In neurons, plays an important role in neuronal polarity by regulating the biogenesis of TGN-derived dendritic vesicles, and is involved in the maintenance of dendritic arborization and Golgi structure in hippocampal cells. May potentiate mitogenesis induced by the neuropeptide bombesin or vasopressin by mediating an increase in the duration of MAPK1/3 (ERK1/2) signaling, which leads to accumulation of immediate-early gene products including FOS that stimulate cell cycle progression. Plays an important role in the proliferative response induced by low calcium in keratinocytes, through sustained activation of MAPK1/3 (ERK1/2) pathway. Downstream of novel PKC signaling, plays a role in cardiac hypertrophy by phosphorylating HDAC5, which in turn triggers XPO1/CRM1-dependent nuclear export of HDAC5, MEF2A transcriptional activation and induction of downstream target genes that promote myocyte hypertrophy and pathological cardiac remodeling. Mediates cardiac troponin I (TNNI3) phosphorylation at the PKA sites, which results in reduced myofilament calcium sensitivity, and accelerated crossbridge cycling kinetics. The PRKD1-HDAC5 pathway is also involved in angiogenesis by mediating VEGFA-induced specific subset of gene expression, cell migration, and tube formation. In response to VEGFA, is necessary and required for HDAC7 phosphorylation which induces HDAC7 nuclear export and endothelial cell proliferation and migration. During apoptosis induced by cytarabine and other genotoxic agents, PRKD1 is cleaved by caspase-3 at Asp-378, resulting in activation of its kinase function and increased sensitivity of cells to the cytotoxic effects of genotoxic agents. In epithelial cells, is required for transducing flagellin-stimulated inflammatory responses by binding and phosphorylating TLR5, which contributes to MAPK14/p38 activation and production of inflammatory cytokines. May play a role in inflammatory response by mediating activation of NF-kappa- B. May be involved in pain transmission by directly modulating TRPV1 receptor. {ECO
Ptm: Phosphorylated at Ser-397 and Ser-401 by MAPK13 during regulation of insulin secretion in pancreatic beta cells. Phosphorylated by DAPK1. Phosphorylated by ABL at Tyr-463, which primes the kinase in response to oxidative stress, and promotes a second step activating phosphorylation at Ser-738/Ser-742 by PKRD. {ECO
Similarity: Belongs to the protein kinase superfamily. CAMK Ser/Thr protein kinase family. PKD subfamily.
Similarity: Contains 1 PH domain. {ECO
Similarity: Contains 1 protein kinase domain.
Similarity: Contains 2 phorbol-ester/DAG-type zinc fingers.
Subcellular Location: Cytoplasm . Cell membrane . Golgi apparatus, trans-Golgi network . Note=Translocation to the cell membrane is required for kinase activation.
Subunit: Interacts (via N-terminus) with ADAP1/CENTA1. Interacts with MAPK13 and SRC. Interacts with DAPK1 in an oxidative stress- regulated manner. {ECO
KEGG pathways: Rap1 signaling pathway
GO function: ATP binding (IEA); identical protein binding (IPI); metal ion binding (IEA); protein kinase C activity (IEA); protein serine/threonine kinase activity (TAS)
GO process: angiogenesis (IEA); apoptotic process (IEA); cell proliferation (TAS); cellular response to oxidative stress (IDA); cellular response to vascular endothelial growth factor stimulus (IMP); Golgi organization (IMP); Golgi vesicle transport (ISS); inflammatory response (IEA); innate immune response (IEA); integrin-mediated signaling pathway (TAS); intracellular signal transduction (IMP); negative regulation of cell death (IMP); negative regulation of endocytosis (TAS); peptidyl-serine phosphorylation (IDA); positive regulation of angiogenesis (IMP); positive regulation of blood vessel endothelial cell migration (IMP); positive regulation of CREB transcription factor activity (IGI); positive regulation of endothelial cell chemotaxis (IMP); positive regulation of endothelial cell chemotaxis by VEGF-activated vascular endothelial growth factor receptor signaling pathway (IMP); positive regulation of endothelial cell migration (IMP); positive regulation of endothelial cell proliferation (IGI); positive regulation of histone deacetylase activity (IGI); positive regulation of I-kappaB kinase/NF-kappaB signaling (IMP); positive regulation of neuron projection development (IMP); positive regulation of NF-kappaB transcription factor activity (IMP); positive regulation of osteoblast differentiation (ISS); positive regulation of peptidyl-serine phosphorylation (IGI); positive regulation of transcription from RNA polymerase II promoter (IMP); protein autophosphorylation (TAS); regulation of integrin-mediated signaling pathway (TAS); regulation of keratinocyte proliferation (ISS); signal transduction (TAS); small molecule metabolic process (TAS); sphingolipid biosynthetic process (TAS); sphingolipid metabolic process (TAS); vascular endothelial growth factor receptor signaling pathway (IMP)
GO component: cell-cell junction (IEA); cell cortex (IEA); cytoplasm (IDA); cytosol (ISS); integral component of plasma membrane (TAS); nucleus (IEA); plasma membrane (IDA); trans-Golgi network (IDA)
Domains: Diacylglycerol/phorbol-ester binding; Pleckstrin homology domain; Pleckstrin homology-like domain; Protein kinase C-like, phorbol ester/diacylglycerol-binding domain; Protein kinase domain; Protein kinase, ATP binding site; Protein kinase-like domain; Protein_Kinase_C_mu-related; Serine/threonine-protein kinase, active site; Serine/threonine/dual specificity protein kinase, catalytic domain